Complex: NMDA receptor complex (NR2B, NR1, PSD-95, SynGAP, CaMK-II)
Species: Rattus norvegicus
Database: CORUM
Description: The authors analyse the links between NMDAR subtypes, Ras-ERK signaling, and AMPAR trafficking. They find that NR2A and NR2B have antagonistic actions on Ras-ERK activation and AMPAR distribution in mature neurons. NR2A-NMDARs promote, whereas NR2B-NMDARs inhibit, the surface expression of GluR1 - primarily by regulating GluR1 surface insertion. Coimmunoprecipitation done with NR2B antibody after depletion of NR2A.
Functions: intracellular protein transport; protein targeting; protein transport; ion channel activity; small GTPase mediated signal transduction; glutamate receptor signaling pathway; signaling; response to stimulus; plasma membrane
Cell line: mature hippocampal neurons
Purification: coimmunoprecipitation
Reference: PMID 15924861

Subunits (5):
- Dlg4 (discs large MAGUK scaffold protein 4): Disks large homolog 4
- Syngap1 (synaptic Ras GTPase activating protein 1): Ras/Rap GTPase-activating protein SynGAP
- Grin2b (glutamate ionotropic receptor NMDA type subunit 2B): Glutamate receptor ionotropic, NMDA 2B
- Grin1 (glutamate ionotropic receptor NMDA type subunit 1): Glutamate receptor ionotropic, NMDA 1
- Camk2a (calcium/calmodulin-dependent protein kinase II alpha): Calcium/calmodulin-dependent protein kinase type II subunit alpha
